Glucose (part 9 of 16)
Mus musculus, Comparative Toxicogenomics Database, MeSH D005947

- [Glucose deficiency co-treated with palmitoleic acid] results in increased expression of PCK1 mRNA (PMID 8536680)
- [2,4-Dichlorophenoxyacetic Acid co-treated with Glyphosate] promotes the reaction [[lard co-treated with Cholesterol co-treated with Glucose co-treated with Sucrose co-treated with Fructose] results in decreased expression of PCNA protein] (PMID 37615203)
- [2,4-Dichlorophenoxyacetic Acid co-treated with lard co-treated with Cholesterol co-treated with Glucose co-treated with Sucrose co-treated with Fructose] results in decreased expression of PCNA protein (PMID 37615203)
- [Glyphosate co-treated with lard co-treated with Cholesterol co-treated with Glucose co-treated with Sucrose co-treated with Fructose] results in decreased expression of PCNA protein (PMID 37615203)
- [lard co-treated with Cholesterol co-treated with Glucose co-treated with Sucrose co-treated with Fructose] results in decreased expression of PCNA protein (PMID 37615203)
- [lard co-treated with Cholesterol, Dietary co-treated with Dietary Sucrose co-treated with Fructose co-treated with Glucose co-treated with 2,4-Dichlorophenoxyacetic Acid] results in decreased expression of PCSK2 mRNA (PMID 37567420)
- [lard co-treated with Cholesterol, Dietary co-treated with Dietary Sucrose co-treated with Fructose co-treated with Glucose co-treated with Herbicides] results in increased expression of PCSK9 mRNA (PMID 37567420)
- [lard co-treated with Cholesterol, Dietary co-treated with Dietary Sucrose co-treated with Fructose co-treated with Glucose] results in decreased expression of PDE11A mRNA (PMID 37567420)
- [lard co-treated with Cholesterol, Dietary co-treated with Dietary Sucrose co-treated with Fructose co-treated with Glucose] results in decreased expression of PDK4 mRNA (PMID 37567420)
- calyculin A inhibits the reaction [Glucose affects the localization of PDX1 protein] (PMID 11574405)
- [copper bis(3,5-diisopropylsalicylate) co-treated with Glucose] results in increased expression of PDX1 protein (PMID 23795780)
- [ebselen co-treated with Glucose] results in increased expression of PDX1 protein (PMID 23795780)
- [Glucose co-treated with sodium arsenite] affects the localization of PDX1 protein (PMID 11574405)
- Glucose results in increased phosphorylation of and results in increased activity of PDX1 protein (PMID 9873045)
- [imeglimin co-treated with Glucose] results in increased expression of PDX1 mRNA (PMID 34588186)
- lipopolysaccharide, Escherichia coli O111 B4 inhibits the reaction [Glucose results in increased expression of PDX1 mRNA] (PMID 22558381)
- [Metformin co-treated with Glucose] affects the localization of PDX1 protein (PMID 16489446)
- Okadaic Acid inhibits the reaction [Glucose affects the localization of PDX1 protein] (PMID 11574405)
- Palmitic Acid inhibits the reaction [Glucose results in increased expression of PDX1 mRNA] (PMID 22558381)
- Rosiglitazone promotes the reaction [Glucose results in increased activity of PDX1 promoter] (PMID 16489446)
- SB 203580 inhibits the reaction [Glucose affects the localization of PDX1 protein] (PMID 11574405)
- SB 203580 inhibits the reaction [[Glucose co-treated with sodium arsenite] affects the localization of PDX1 protein] (PMID 11574405)
- TLR4 affects the reaction [lipopolysaccharide, Escherichia coli O111 B4 inhibits the reaction [Glucose results in increased expression of PDX1 mRNA]] (PMID 22558381)
- Wortmannin inhibits the reaction [Glucose affects the localization of PDX1 protein] (PMID 11574405)
- [lard co-treated with Cholesterol, Dietary co-treated with Dietary Sucrose co-treated with Fructose co-treated with Glucose] results in increased expression of PEG10 mRNA (PMID 37567420)
- [lard co-treated with Cholesterol, Dietary co-treated with Dietary Sucrose co-treated with Fructose co-treated with Glucose co-treated with 2,4-Dichlorophenoxyacetic Acid] results in increased expression of PENK mRNA (PMID 37567420)
- [lard co-treated with Cholesterol, Dietary co-treated with Dietary Sucrose co-treated with Fructose co-treated with Glucose] results in decreased expression of PENK mRNA (PMID 37567420)
- [lard co-treated with Cholesterol, Dietary co-treated with Dietary Sucrose co-treated with Fructose co-treated with Glucose co-treated with 2,4-Dichlorophenoxyacetic Acid] results in decreased expression of PER3 mRNA (PMID 37567420)
- [lard co-treated with Cholesterol, Dietary co-treated with Dietary Sucrose co-treated with Fructose co-treated with Glucose co-treated with Herbicides] results in increased expression of PHF11 mRNA (PMID 37567420)
- [lard co-treated with Cholesterol, Dietary co-treated with Dietary Sucrose co-treated with Fructose co-treated with Glucose co-treated with Glyphosate] results in increased expression of PHF11A mRNA (PMID 37567420)
- [lard co-treated with Cholesterol, Dietary co-treated with Dietary Sucrose co-treated with Fructose co-treated with Glucose co-treated with Glyphosate] results in increased expression of PHF11B mRNA (PMID 37567420)
- [lard co-treated with Cholesterol, Dietary co-treated with Dietary Sucrose co-treated with Fructose co-treated with Glucose] results in decreased expression of PHF19 mRNA (PMID 37567420)
- [lard co-treated with Cholesterol, Dietary co-treated with Dietary Sucrose co-treated with Fructose co-treated with Glucose co-treated with 2,4-Dichlorophenoxyacetic Acid] results in increased expression of PHGDH mRNA (PMID 37567420)
- [lard co-treated with Cholesterol, Dietary co-treated with Dietary Sucrose co-treated with Fructose co-treated with Glucose] results in decreased expression of PHXR4 mRNA (PMID 37567420)
- [lard co-treated with Cholesterol, Dietary co-treated with Dietary Sucrose co-treated with Fructose co-treated with Glucose] results in increased expression of PI16 mRNA (PMID 37567420)
- [lard co-treated with Cholesterol, Dietary co-treated with Dietary Sucrose co-treated with Fructose co-treated with Glucose] results in increased expression of PIANP mRNA (PMID 37567420)
- [lard co-treated with Cholesterol, Dietary co-treated with Dietary Sucrose co-treated with Fructose co-treated with Glucose co-treated with 2,4-Dichlorophenoxyacetic Acid] results in increased expression of PILRB2 mRNA (PMID 37567420)
- [lard co-treated with Cholesterol, Dietary co-treated with Dietary Sucrose co-treated with Fructose co-treated with Glucose co-treated with Glyphosate] results in increased expression of PIMREG mRNA (PMID 37567420)
- [lard co-treated with Cholesterol, Dietary co-treated with Dietary Sucrose co-treated with Fructose co-treated with Glucose co-treated with Herbicides] results in increased expression of PIN4-PS mRNA (PMID 37567420)
- imeglimin inhibits the reaction [Glucose results in increased expression of PINK1 protein] (PMID 38334676)
- fucoxanthin inhibits the reaction [Glucose results in decreased methylation of PIP5K1B gene] (PMID 33448797)
- fucoxanthin inhibits the reaction [Glucose results in increased expression of PIP5K1B mRNA] (PMID 33448797)
- fucoxanthin inhibits the reaction [Glucose results in decreased expression of PITPNM3 mRNA] (PMID 33448797)
- [lard co-treated with Cholesterol, Dietary co-treated with Dietary Sucrose co-treated with Fructose co-treated with Glucose] results in decreased expression of PJVK mRNA (PMID 37567420)
- [lard co-treated with Cholesterol, Dietary co-treated with Dietary Sucrose co-treated with Fructose co-treated with Glucose] results in increased expression of PLA2G12B mRNA (PMID 37567420)
- [lard co-treated with Cholesterol, Dietary co-treated with Dietary Sucrose co-treated with Fructose co-treated with Glucose co-treated with Herbicides] results in increased expression of PLATR7 mRNA (PMID 37567420)
- [lard co-treated with Cholesterol, Dietary co-treated with Dietary Sucrose co-treated with Fructose co-treated with Glucose] results in decreased expression of PLG mRNA (PMID 37567420)
- [lard co-treated with Cholesterol, Dietary co-treated with Dietary Sucrose co-treated with Fructose co-treated with Glucose] results in increased expression of PLIN1 mRNA (PMID 37567420)
- [imeglimin co-treated with Glucose] results in increased expression of PLK1 mRNA (PMID 34588186)
- [lard co-treated with Cholesterol, Dietary co-treated with Dietary Sucrose co-treated with Fructose co-treated with Glucose co-treated with 2,4-Dichlorophenoxyacetic Acid] results in increased expression of PLXDC1 mRNA (PMID 37567420)
- [lard co-treated with Cholesterol, Dietary co-treated with Dietary Sucrose co-treated with Fructose co-treated with Glucose co-treated with Glyphosate] results in increased expression of PLXNA4OS1 mRNA (PMID 37567420)
- [lard co-treated with Cholesterol, Dietary co-treated with Dietary Sucrose co-treated with Fructose co-treated with Glucose co-treated with 2,4-Dichlorophenoxyacetic Acid] results in decreased expression of PNPLA3 mRNA (PMID 37567420)
- [lard co-treated with Cholesterol, Dietary co-treated with Dietary Sucrose co-treated with Fructose co-treated with Glucose co-treated with Glyphosate] results in increased expression of POPDC3 mRNA (PMID 37567420)
- [lard co-treated with Cholesterol, Dietary co-treated with Dietary Sucrose co-treated with Fructose co-treated with Glucose] results in decreased expression of POU4F1 mRNA (PMID 37567420)
- [Acetylglucosamine co-treated with Glucose] binds to PPARA protein (PMID 18812576)
- Acetylglucosamine inhibits the reaction [Glucose inhibits the reaction [Palmitoyl Coenzyme A analog binds to PPARA protein]] (PMID 18812576)
- Atorvastatin promotes the reaction [Glucose inhibits the reaction [Palmitoyl Coenzyme A analog binds to PPARA protein]] (PMID 18812576)
- [Atropine co-treated with Glucose] binds to PPARA protein (PMID 18812576)
- Atropine inhibits the reaction [Glucose inhibits the reaction [Palmitoyl Coenzyme A analog binds to PPARA protein]] (PMID 18812576)
- [Budesonide co-treated with Glucose] binds to PPARA protein (PMID 18812576)
- Budesonide inhibits the reaction [Glucose inhibits the reaction [Palmitoyl Coenzyme A analog binds to PPARA protein]] (PMID 18812576)
- [Enalapril co-treated with Glucose] binds to PPARA protein (PMID 18812576)
- Enalapril inhibits the reaction [Glucose inhibits the reaction [Palmitoyl Coenzyme A analog binds to PPARA protein]] (PMID 18812576)
- Fenofibrate promotes the reaction [Glucose inhibits the reaction [Palmitoyl Coenzyme A analog binds to PPARA protein]] (PMID 18812576)
- [gamma-Aminobutyric Acid co-treated with Glucose] binds to PPARA protein (PMID 18812576)
- gamma-Aminobutyric Acid inhibits the reaction [Glucose inhibits the reaction [Palmitoyl Coenzyme A analog binds to PPARA protein]] (PMID 18812576)
- [gedunin co-treated with Glucose] binds to PPARA protein (PMID 18812576)
- gedunin inhibits the reaction [Glucose inhibits the reaction [Palmitoyl Coenzyme A analog binds to PPARA protein]] (PMID 18812576)
- Glucose inhibits the reaction [Palmitoyl Coenzyme A analog binds to PPARA protein] (PMID 18812576)
- [GW 7647 binds to and results in increased activity of PPARA protein] affects the reaction [Glucose affects the abundance of Calcium] (PMID 19017711)
- [Oleylethanolamide binds to and results in increased activity of PPARA protein] affects the reaction [Glucose affects the abundance of Calcium] (PMID 19017711)
- [pirinixic acid binds to and results in increased activity of PPARA protein] affects the reaction [Glucose affects the abundance of Calcium] (PMID 19017711)
- PPARA protein affects the abundance of Glucose (PMID 20059764)
- PPARA protein affects the metabolism of Glucose (PMID 16777972)
- PPARA protein promotes the reaction [pirinixic acid results in decreased abundance of Glucose] (PMID 20059764)
- Pravastatin promotes the reaction [Glucose inhibits the reaction [Palmitoyl Coenzyme A analog binds to PPARA protein]] (PMID 18812576)
- [Pyrazinamide co-treated with Glucose] binds to PPARA protein (PMID 18812576)
- Pyrazinamide inhibits the reaction [Glucose inhibits the reaction [Palmitoyl Coenzyme A analog binds to PPARA protein]] (PMID 18812576)
- Resveratrol inhibits the reaction [Glucose results in decreased expression of PPARA protein] (PMID 23090186)
- [Saccharin co-treated with Glucose] binds to PPARA protein (PMID 18812576)
- Saccharin inhibits the reaction [Glucose inhibits the reaction [Palmitoyl Coenzyme A analog binds to PPARA protein]] (PMID 18812576)
- [salicylamide co-treated with Glucose] binds to PPARA protein (PMID 18812576)
- salicylamide inhibits the reaction [Glucose inhibits the reaction [Palmitoyl Coenzyme A analog binds to PPARA protein]] (PMID 18812576)
- [Tolazoline co-treated with Glucose] binds to PPARA protein (PMID 18812576)
- Tolazoline inhibits the reaction [Glucose inhibits the reaction [Palmitoyl Coenzyme A analog binds to PPARA protein]] (PMID 18812576)
- [Tolmetin co-treated with Glucose] binds to PPARA protein (PMID 18812576)
- Tolmetin inhibits the reaction [Glucose inhibits the reaction [Palmitoyl Coenzyme A analog binds to PPARA protein]] (PMID 18812576)
- 4-phenylbutyric acid inhibits the reaction [Glucose results in decreased expression of PPARGC1A mRNA] (PMID 28482072)
- AICA ribonucleotide inhibits the reaction [Glucose results in decreased expression of PPARGC1A protein] (PMID 23090186)
- Metformin inhibits the reaction [Glucose results in decreased expression of PPARGC1A protein] (PMID 23090186)
- morroniside inhibits the reaction [Glucose results in decreased expression of PPARGC1A mRNA] (PMID 34485530)
- morroniside inhibits the reaction [Glucose results in decreased expression of PPARGC1A protein] (PMID 34485530)
- [SIRT1 protein co-treated with Resveratrol] affects the reaction [Glucose affects the expression of PPARGC1A protein] (PMID 23090186)
- [imeglimin co-treated with Glucose] results in increased expression of PPP1R15A mRNA (PMID 34588186)
- [imeglimin co-treated with Glucose] results in increased expression of PPP1R16B mRNA (PMID 34588186)
- [Glucose co-treated with gastrodin] affects the expression of PRDX1 mRNA (PMID 33764184)
- Glucose results in decreased phosphorylation of and results in decreased activity of PRKAA1 protein (PMID 19052259)
- [PRKAA1 gene mutant form co-treated with PRKAA2 gene mutant form] affects the susceptibility to [Glucose co-treated with S 4048] (PMID 31974165)
- [[PRKAA1 gene mutant form co-treated with PRKAA2 gene mutant form] affects the susceptibility to [Glucose co-treated with S 4048]] which results in decreased abundance of Adenosine Triphosphate (PMID 31974165)
- [[PRKAA1 gene mutant form co-treated with PRKAA2 gene mutant form] affects the susceptibility to [Glucose co-treated with S 4048]] which results in increased abundance of Glucose-6-Phosphate (PMID 31974165)
- PRKAA1 protein affects the reaction [Resveratrol inhibits the reaction [Glucose results in decreased expression of SIRT1 protein]] (PMID 23090186)
- Glucose results in decreased phosphorylation of and results in decreased activity of PRKAA2 protein (PMID 19052259)
- PRKAA2 protein affects the reaction [Resveratrol inhibits the reaction [Glucose results in decreased expression of SIRT1 protein]] (PMID 23090186)
- [Glucose co-treated with Silymarin] results in increased phosphorylation of PRKCA protein (PMID 29753610)
- Glucose promotes the reaction [lipopolysaccharide, Escherichia coli O111 B4 results in increased phosphorylation of PRKCA protein] (PMID 29753610)
- [lard co-treated with Cholesterol, Dietary co-treated with Dietary Sucrose co-treated with Fructose co-treated with Glucose co-treated with Herbicides] results in decreased expression of PRLR mRNA (PMID 37567420)
- [lard co-treated with Cholesterol, Dietary co-treated with Dietary Sucrose co-treated with Fructose co-treated with Glucose co-treated with 2,4-Dichlorophenoxyacetic Acid] results in increased expression of PROK1 mRNA (PMID 37567420)
- [lard co-treated with Cholesterol, Dietary co-treated with Dietary Sucrose co-treated with Fructose co-treated with Glucose] results in decreased expression of PROK1 mRNA (PMID 37567420)
- [lard co-treated with Cholesterol, Dietary co-treated with Dietary Sucrose co-treated with Fructose co-treated with Glucose] results in increased expression of PRR11 mRNA (PMID 37567420)
- [lard co-treated with Cholesterol, Dietary co-treated with Dietary Sucrose co-treated with Fructose co-treated with Glucose] results in increased expression of PRR32 mRNA (PMID 37567420)
- [lard co-treated with Cholesterol, Dietary co-treated with Dietary Sucrose co-treated with Fructose co-treated with Glucose co-treated with 2,4-Dichlorophenoxyacetic Acid] results in increased expression of PRR33 mRNA (PMID 37567420)
- [lard co-treated with Cholesterol, Dietary co-treated with Dietary Sucrose co-treated with Fructose co-treated with Glucose] results in decreased expression of PRRG4 mRNA (PMID 37567420)
- [lard co-treated with Cholesterol, Dietary co-treated with Dietary Sucrose co-treated with Fructose co-treated with Glucose] results in decreased expression of PRRT3 mRNA (PMID 37567420)
- [lard co-treated with Cholesterol, Dietary co-treated with Dietary Sucrose co-treated with Fructose co-treated with Glucose] results in increased expression of PRSS30 mRNA (PMID 37567420)
- [lard co-treated with Cholesterol, Dietary co-treated with Dietary Sucrose co-treated with Fructose co-treated with Glucose co-treated with Herbicides] results in decreased expression of PRTN3 mRNA (PMID 37567420)
- [lard co-treated with Cholesterol, Dietary co-treated with Dietary Sucrose co-treated with Fructose co-treated with Glucose] results in increased expression of PSD2 mRNA (PMID 37567420)
- fucoxanthin inhibits the reaction [Glucose results in decreased expression of PSEN2 mRNA] (PMID 33448797)
- [lard co-treated with Cholesterol, Dietary co-treated with Dietary Sucrose co-treated with Fructose co-treated with Glucose co-treated with Glyphosate] results in increased expression of PSMB10 mRNA (PMID 37567420)
- [lard co-treated with Cholesterol, Dietary co-treated with Dietary Sucrose co-treated with Fructose co-treated with Glucose co-treated with Glyphosate] results in increased expression of PSMB8 mRNA (PMID 37567420)
- [lard co-treated with Cholesterol, Dietary co-treated with Dietary Sucrose co-treated with Fructose co-treated with Glucose co-treated with Herbicides] results in decreased expression of PSORS1C2 mRNA (PMID 37567420)
- [lard co-treated with Cholesterol, Dietary co-treated with Dietary Sucrose co-treated with Fructose co-treated with Glucose co-treated with Glyphosate] results in increased expression of PTAFR mRNA (PMID 37567420)
- cyclopamine inhibits the reaction [[Oxygen deficiency co-treated with Glucose deficiency] results in increased expression of PTCH1 protein] (PMID 27481074)
- [Oxygen deficiency co-treated with Glucose deficiency] results in increased expression of PTCH1 protein (PMID 27481074)
- SHH protein affects the reaction [[Oxygen deficiency co-treated with Glucose deficiency] results in increased expression of PTCH1 protein] (PMID 27481074)
- [Glucose co-treated with lipopolysaccharide, Escherichia coli O111 B4] results in increased expression of PTGS2 protein (PMID 29753610)
- [Oxygen deficiency co-treated with Glucose deficiency] results in increased expression of PTGS2 protein (PMID 16395278)
- SOD1 protein promotes the reaction [[Oxygen deficiency co-treated with Glucose deficiency] results in increased expression of PTGS2 protein] (PMID 16395278)
- fucoxanthin inhibits the reaction [Glucose results in increased expression of PTGS2OS mRNA] (PMID 33448797)
- Eucalyptol inhibits the reaction [Glucose results in decreased expression of PTK2 protein] (PMID 31483951)
- [lard co-treated with Cholesterol, Dietary co-treated with Dietary Sucrose co-treated with Fructose co-treated with Glucose co-treated with Glyphosate] results in increased expression of PTPN7 mRNA (PMID 37567420)
- [lard co-treated with Cholesterol, Dietary co-treated with Dietary Sucrose co-treated with Fructose co-treated with Glucose co-treated with Herbicides] results in increased expression of PTPRH mRNA (PMID 37567420)
- Eucalyptol inhibits the reaction [Glucose results in decreased expression of PXN protein] (PMID 31483951)
- Eucalyptol inhibits the reaction [Glucose results in increased expression of PXN protein modified form] (PMID 31483951)
- RHOA protein inhibits the reaction [Glucose results in decreased expression of PXN protein] (PMID 31483951)
- RHOA protein promotes the reaction [Eucalyptol inhibits the reaction [Glucose results in decreased expression of PXN protein]] (PMID 31483951)
- [lard co-treated with Cholesterol, Dietary co-treated with Dietary Sucrose co-treated with Fructose co-treated with Glucose co-treated with Herbicides] results in increased expression of PZP mRNA (PMID 37567420)
- [imeglimin co-treated with Glucose] results in increased expression of QPCT mRNA (PMID 34588186)
- [lard co-treated with Cholesterol, Dietary co-treated with Dietary Sucrose co-treated with Fructose co-treated with Glucose co-treated with 2,4-Dichlorophenoxyacetic Acid] results in decreased expression of R3HDML mRNA (PMID 37567420)
- fucoxanthin inhibits the reaction [Glucose results in decreased expression of RAB40B mRNA] (PMID 33448797)
- [lard co-treated with Cholesterol, Dietary co-treated with Dietary Sucrose co-treated with Fructose co-treated with Glucose co-treated with Herbicides] results in increased expression of RAB42 mRNA (PMID 37567420)
- Eucalyptol inhibits the reaction [Glucose results in increased expression of RAC1 protein] (PMID 31483951)
- [Resveratrol co-treated with Glucose] results in decreased expression of RAC1 mRNA (PMID 24659233)
- [lard co-treated with Cholesterol, Dietary co-treated with Dietary Sucrose co-treated with Fructose co-treated with Glucose co-treated with Glyphosate] results in increased expression of RAD51B mRNA (PMID 37567420)
- [lard co-treated with Cholesterol, Dietary co-treated with Dietary Sucrose co-treated with Fructose co-treated with Glucose] results in decreased expression of RANBP17 mRNA (PMID 37567420)
- [lard co-treated with Cholesterol, Dietary co-treated with Dietary Sucrose co-treated with Fructose co-treated with Glucose] results in increased expression of RARRES2 mRNA (PMID 37567420)
- [lard co-treated with Cholesterol, Dietary co-treated with Dietary Sucrose co-treated with Fructose co-treated with Glucose co-treated with 2,4-Dichlorophenoxyacetic Acid] results in decreased expression of RASL12 mRNA (PMID 37567420)
- [lard co-treated with Cholesterol, Dietary co-treated with Dietary Sucrose co-treated with Fructose co-treated with Glucose] results in increased expression of RASL12 mRNA (PMID 37567420)
- [lard co-treated with Cholesterol, Dietary co-treated with Dietary Sucrose co-treated with Fructose co-treated with Glucose co-treated with Herbicides] results in increased expression of RBM3OS mRNA (PMID 37567420)
- [lard co-treated with Cholesterol, Dietary co-treated with Dietary Sucrose co-treated with Fructose co-treated with Glucose co-treated with 2,4-Dichlorophenoxyacetic Acid] results in increased expression of RBPJL mRNA (PMID 37567420)
- [lard co-treated with Cholesterol, Dietary co-treated with Dietary Sucrose co-treated with Fructose co-treated with Glucose co-treated with 2,4-Dichlorophenoxyacetic Acid] results in decreased expression of RD3 mRNA (PMID 37567420)
- [lard co-treated with Cholesterol, Dietary co-treated with Dietary Sucrose co-treated with Fructose co-treated with Glucose co-treated with 2,4-Dichlorophenoxyacetic Acid] results in increased expression of RECQL4 mRNA (PMID 37567420)
- diphenyleneiodonium inhibits the reaction [Glucose promotes the reaction [Particulate Matter affects the localization of RELA protein]] (PMID 37919797)
- Glucose promotes the reaction [Particulate Matter affects the localization of RELA protein] (PMID 37919797)
- Glucose results in increased phosphorylation of and affects the localization of RELA protein (PMID 30101366)
- [Oxygen deficiency co-treated with Glucose deficiency] results in increased activity of and affects the localization of RELA protein (PMID 21925195)
- [Oxygen deficiency co-treated with Glucose deficiency] results in increased activity of RELA protein (PMID 16395278)
- [Oxygen deficiency co-treated with Glucose deficiency] results in increased expression of RELA protein (PMID 16395278)
- Prodigiosin inhibits the reaction [[Oxygen deficiency co-treated with Glucose deficiency] affects the localization of RELA protein] (PMID 21925195)
- prolinedithiocarbamate inhibits the reaction [[Oxygen deficiency co-treated with Glucose deficiency] affects the localization of RELA protein] (PMID 21925195)
- RELA protein modified form promotes the reaction [[Glucose deficiency co-treated with Oxygen deficiency] results in increased expression of SLC11A2 mRNA alternative form] (PMID 22666436)
- RELA protein promotes the reaction [[Glucose deficiency co-treated with Oxygen deficiency] results in increased expression of SLC11A2 mRNA alternative form] (PMID 22666436)
- [Ribose co-treated with Glucose] affects the localization of RELA protein (PMID 30101366)
- Ribose promotes the reaction [Glucose results in increased phosphorylation of RELA protein] (PMID 30101366)
- [lard co-treated with Cholesterol, Dietary co-treated with Dietary Sucrose co-treated with Fructose co-treated with Glucose co-treated with Herbicides] results in increased expression of RETN mRNA (PMID 37567420)
- [lard co-treated with Cholesterol, Dietary co-treated with Dietary Sucrose co-treated with Fructose co-treated with Glucose co-treated with Herbicides] results in decreased expression of RHD mRNA (PMID 37567420)
- Eucalyptol inhibits the reaction [Glucose results in increased expression of RHOA protein] (PMID 31483951)
- RHOA protein inhibits the reaction [Glucose results in decreased expression of VCL protein] (PMID 31483951)
- RHOA protein promotes the reaction [Eucalyptol inhibits the reaction [Glucose results in decreased expression of VCL protein]] (PMID 31483951)
- [lard co-treated with Cholesterol, Dietary co-treated with Dietary Sucrose co-treated with Fructose co-treated with Glucose] results in decreased expression of RHOX6 mRNA (PMID 37567420)
- [lard co-treated with Cholesterol, Dietary co-treated with Dietary Sucrose co-treated with Fructose co-treated with Glucose co-treated with Glyphosate] results in increased expression of RIBC2 mRNA (PMID 37567420)
- fucoxanthin inhibits the reaction [Glucose results in increased expression of RIMBP3 mRNA] (PMID 33448797)
- [lard co-treated with Cholesterol, Dietary co-treated with Dietary Sucrose co-treated with Fructose co-treated with Glucose co-treated with 2,4-Dichlorophenoxyacetic Acid] results in increased expression of RMI2 mRNA (PMID 37567420)
- [lard co-treated with Cholesterol, Dietary co-treated with Dietary Sucrose co-treated with Fructose co-treated with Glucose] results in decreased expression of RNF180 mRNA (PMID 37567420)
- [lard co-treated with Cholesterol, Dietary co-treated with Dietary Sucrose co-treated with Fructose co-treated with Glucose] results in decreased expression of RNF24 mRNA (PMID 37567420)
- Eucalyptol inhibits the reaction [Glucose results in increased expression of ROCK1 protein] (PMID 31483951)
- [lard co-treated with Cholesterol, Dietary co-treated with Dietary Sucrose co-treated with Fructose co-treated with Glucose co-treated with Herbicides] results in decreased expression of RPL15-PS6 mRNA (PMID 37567420)
- [lard co-treated with Cholesterol, Dietary co-treated with Dietary Sucrose co-treated with Fructose co-treated with Glucose] results in decreased expression of RPL19-PS3 mRNA (PMID 37567420)
- [lard co-treated with Cholesterol, Dietary co-treated with Dietary Sucrose co-treated with Fructose co-treated with Glucose] results in increased expression of RPL26-PS6 mRNA (PMID 37567420)
- [lard co-treated with Cholesterol, Dietary co-treated with Dietary Sucrose co-treated with Fructose co-treated with Glucose] results in decreased expression of RPL9-PS1 mRNA (PMID 37567420)
- [lard co-treated with Cholesterol, Dietary co-treated with Dietary Sucrose co-treated with Fructose co-treated with Glucose co-treated with Glyphosate] results in decreased expression of RPS11-PS2 mRNA (PMID 37567420)
- [lard co-treated with Cholesterol, Dietary co-treated with Dietary Sucrose co-treated with Fructose co-treated with Glucose] results in decreased expression of RPS15A-PS4 mRNA (PMID 37567420)
- [lard co-treated with Cholesterol, Dietary co-treated with Dietary Sucrose co-treated with Fructose co-treated with Glucose] results in increased expression of RPS27A-PS1 mRNA (PMID 37567420)
- gastrodin inhibits the reaction [Glucose results in decreased phosphorylation of RPS6KB1 protein] (PMID 33764184)
- HU 308 inhibits the reaction [Glucose results in increased phosphorylation of RPS6KB1 protein] (PMID 30459625)
- Sirolimus inhibits the reaction [Glucose results in increased phosphorylation of RPS6KB1 protein] (PMID 35445903)
- [lard co-treated with Cholesterol, Dietary co-treated with Dietary Sucrose co-treated with Fructose co-treated with Glucose co-treated with 2,4-Dichlorophenoxyacetic Acid] results in decreased expression of RPTN mRNA (PMID 37567420)
- [lard co-treated with Cholesterol, Dietary co-treated with Dietary Sucrose co-treated with Fructose co-treated with Glucose] results in increased expression of RTN4RL2 mRNA (PMID 37567420)
